Relations of Homo sapiens rac-4-Hydroxy-4-O-(beta-D-glucuronide)-all-trans-retinyl acetate in Recon X, through Pathway Commons
The pairs below are inferred automatically from reactions and complexes. Any citations are for those, not for the pair itself.

rac-4-Hydroxy-4-O-(beta-D-glucuronide)-all-trans-retinyl acetate is produced from UDP-alpha-D-glucuronate(3-) [PMID 10702251].